PAPLN
Organism: Homo sapiens
Protein name: Papilin

Receptors in cell-cell communication lists:
- SIRPA (Tyrosine-protein phosphatase non-receptor type substrate 1): listed by LRdb, NicheNet v2, OmniPath ligrecextra, Ramilowski 2015, iTALK; putative
- NECTIN4 (Nectin-4): listed by LRdb, NicheNet v2, OmniPath ligrecextra
- CD200 (OX-2 membrane glycoprotein): listed by Cellinker (via LIANA), NicheNet v2
- PVRL4: listed by Ramilowski 2015, iTALK; putative